Organism: Homo sapiens
Source: CORUM
Cell line: HeLa cells
Purification: coimmunoprecipitation; fluorescence microscopy
Reference: PMID 20016008

Subunits (2):
- NUP50 (nucleoporin 50): Nuclear pore complex protein Nup50
- KPNA2 (karyopherin subunit alpha 2): Importin subunit alpha-1

Complex: KPNA2-NUP50 complex
In humans, there are two NUP50 (Npap60) isoforms: the long (Npap60L) and short (Npap60S) forms. Npap60S stabilizes the binding of importin alpha to classical NLS-cargo, whereas Npap60L promotes the release of NLS-cargo from importin alpha. Endogenous Npap60 localizes mainly to the nucleus.
Synonyms: Inportin alpha-Npap60L complex
Functions: nucleus; protein import into nucleus
